Pathway figure: Comparative Genomics Analysis of Keratin-Degrading Chryseobacterium Species Reveals Their Keratinolytic Potential for Secondary Metabolite Production
Paper: Comparative Genomics Analysis of Keratin-Degrading Chryseobacterium Species Reveals Their Keratinolytic Potential for Secondary Metabolite Production. Dingrong Kang, et al. Microorganisms. 2021 May;9(5):1042. PMC8151938, F7

Caption: Metabolic pathways reconstruction of keratin utilization in Chryseobacterium sp. KMC2 genome. It includes amino acid metabolism, TCA cycle, glycolysis/gluconeogenesis propanoate metabolism, and sulfur metabolism. The number in the box represents the gene related to the metabolic pathway. The detailed description of each gene can be found in .
